N(6)-tetradecanoyl-L-lysyl-[protein] + H2O = tetradecanoate + L-lysyl-[protein]
Rhea reaction RHEA:85135

Left side:
- N(6)-tetradecanoyl-L-lysyl-[protein]: GENERIC:15437; reactive part N(6)-tetradecanoyl-L-lysine residue (CHEBI:141129)
- H2O [water]: CHEBI:15377; formula H2O, charge 0; SMILES O
Right side:
- tetradecanoate: CHEBI:30807; formula C14H27O2, charge -1; SMILES CCCCCCCCCCCCCC(=O)[O-]
- L-lysyl-[protein]: GENERIC:9752; reactive part L-lysine residue (CHEBI:29969)
Reaction SMILES (left to right): *N[C@@H](CCCCNC(=O)CCCCCCCCCCCCC)C(*)=O.[H]O[H]>>CCCCCCCCCCCCCC(=O)[O-].*N[C@@H](CCCC[NH3+])C(*)=O
Status: approved, chemically balanced.
Specific form of: N(6)-acyl-L-lysyl-[protein] + H2O = a carboxylate + L-lysyl-[protein] (RHEA:85139)

Literature: PMID:29731425
